Type: synthetic organic

Targets:
mGlu1 receptor [GRM1] (allosteric modulator, positive; pEC50 6.4; human; PMID 25137254)
mGlu1 receptor (allosteric modulator, positive; pKB 6.0; PMID 29514854)
mGlu5 receptor [Grm5] (allosteric modulator, positive; pKB 6.5; rat; PMID 29514854)

Ligand: VU0483605